Advances in Oncolytic Virus Therapy for Glioma.
Advances in Oncolytic Virus Therapy for Glioma. Amy Haseley, et al. Recent Pat CNS Drug Discov. ;4(1):1-13. PMC2720101, F1

The p16 pathway blocks the CDK4-CDK6-cyclin-D complex which increases the phosphorylation state of RB, causing it to release the transcription factor E2F. Free E2F mediates the transcription of several cellular genes that are involved in G1/S progression, including ribonucleotide reductase (RR). In normal non cycling cells there is no cellular RR hence Herpes simplex virus (HSV-1) strains with mutations in viral ICP6 gene (encoding for viral counterpart of cellular RR), can not promote DNA synthesis and viral replication. Loss of p16 or RB function frequently found in neoplastic cells dys-regulates E2F activity, and leads to increased production of cellular proteins such as RR. This is exploited by HSV-1 defective in ICP6 to replicate in cancer cells.

Automatic matches of the figure's words to Homo sapiens gene names (unchecked): E2F3, E2F1, E2F7, CDK6, CDK4, E2F2, CCND3, CCND2, CCND1, CDKN2A, E2F4, E2F6, E2F5, E2F8
